MNXR179281: 2-ISOPROPYLMALATESYN-RXN

Reaction: acetyl-CoA (MNXM1104266) + 3-methyl-2-oxobutanoate (MNXM732866) = CoA (MNXM727276) + (2S)-2-isopropylmalate (MNXM730929)
Not balanced or not checked.

The same reaction in each source database:
- ModelSEED rxn30571 (2-ISOPROPYLMALATESYN-RXN; reac_40): Acetyl-CoA + 3-Methyl-2-oxobutanoate = CoA + 2-Isopropylmalate
